MNXR156424: Exchange of 2-Methoxyestrone

Reaction: 2-methoxyestrone [side 1] = 2-methoxyestrone [side 2]
Mass and charge balanced. Transport between compartments.

The same reaction in each source database:
- BiGG EX_C05299_e (Exchange of 2-Methoxyestrone): 2-Methoxyestrone [model boundary] = 2-Methoxyestrone [extracellular]
